MNXR173811: (2Z,6E)-farnesyl-diphosphate:isopentenyl-diphosphate cistransferase (adding 9-11 isopentenyl units)

Reaction: diphosphate + (2Z,6Z,10E)-tetraprenyl diphosphate = isopentenyl diphosphate + (2Z,6E)-farnesyl diphosphate
Mass and charge balanced.
Compounds:
- diphosphate (MNXM11; chebi:33019), HO7P2, charge -3, SMILES [H]OP(=O)([O-])OP(=O)([O-])[O-]
- (2Z,6Z,10E)-tetraprenyl diphosphate (MNXM728151; metacycM:CPD-11977), C20H33O7P2, charge -3, SMILES CC(C)=CCC/C(C)=C/CC/C(C)=C\CC/C(C)=C\COP(=O)([O-])OP(=O)([O-])[O-]
- isopentenyl diphosphate (MNXM83; chebi:128769), C5H9O7P2, charge -3, SMILES C=C(C)CCOP(=O)([O-])OP(=O)([O-])[O-]
- (2Z,6E)-farnesyl diphosphate (MNXM868; chebi:162247), C15H25O7P2, charge -3, SMILES CC(C)=CCC/C(C)=C/CC/C(C)=C\COP(=O)([O-])OP(=O)([O-])[O-]
EC numbers: 2.5.1.88 (trans,polycis-polyprenyl diphosphate synthase [(2Z,6E)-farnesyl diphosphate specific])

The same reaction in each source database:
- ModelSEED rxn16579 ((2Z,6E)-farnesyl-diphosphate:isopentenyl-diphosphate cistransferase (adding 9-11 isopentenyl units); R09731): Isopentenyldiphosphate + (2Z,6E)-Farnesyl diphosphate = PPi + H+ + trans,polycis-Polyprenyl diphosphate
